Methionine metabolic pathways
Metabolomics reveals a link between homocysteine and lipid metabolism and leukocyte telomere length: the ENGAGE consortium. Ashley van der Spek, et al. Sci Rep. 2019;9:11623. PMC6690953, F3

Methionine metabolic pathways. Indicated in red are the metabolites of the transmethylation pathway, in blue those of the transsulfuration pathway, and in green those involved in the gamma-glutamyl cycle. Modified figure from Dash et al.
